Relations of Homo sapiens 3-carboxy-1-hydroxypropylthiamine diphosphate in Recon X, through Pathway Commons
The pairs below are inferred automatically from reactions and complexes. Any citations are for those, not for the pair itself.

3-carboxy-1-hydroxypropylthiamine diphosphate is produced from 2-oxoglutarate(2-) [PMID 3207422, 10676873]; S(8)-succinyldihydrolipoamide [PMID 10676873]; thiamine(1+) diphosphate(1-) [PMID 3207422, 10676873].
3-carboxy-1-hydroxypropylthiamine diphosphate is used to produce 2-oxoglutarate(2-) [PMID 3207422, 10676873]; S(8)-succinyldihydrolipoamide [PMID 10676873]; thiamine(1+) diphosphate(1-) [PMID 3207422, 10676873].
3-carboxy-1-hydroxypropylthiamine diphosphate reacts with carbon dioxide [PMID 3207422, 10676873]; lipoamide [PMID 10676873].